MNXR178378: RXN0-1683.ce.maizeexp.CPD-170_CPD-170

Reaction: stachyose [side 1] = stachyose [side 2]
Mass and charge balanced. Transport between compartments.
Compounds:
- stachyose (MNXM729340; chebi:17164), C24H42O21, charge 0, SMILES OC[C@H]1O[C@H](OC[C@H]2O[C@H](OC[C@H]3O[C@H](O[C@]4(CO)O[C@H](CO)[C@@H](O)[C@@H]4O)[C@H](O)[C@@H](O)[C@@H]3O)[C@H](O)[C@@H](O)[C@H]2O)[C@H](O)[C@@H](O)[C@H]1O

The same reaction in each source database:
- ModelSEED rxn28578 (RXN0-1683.ce.maizeexp.CPD-170_CPD-170): Stachyose [outside] = Stachyose [inside]
- ModelSEED rxn33447 (TR_met463_c_p): Stachyose [inside] = Stachyose [outside]
- ModelSEED rxn33450 (TR_met463_c_r): Stachyose [inside] = Stachyose [outside]
- VMH STYStex: Stachyose [extracellular] => Stachyose [periplasm]
